Protein complexes predicted from mass spectrometry experiments, hu.MAP 3.0, confidence level 1 of 6 (1 is the highest)
Organism: Homo sapiens

Complex 01320.1: C6orf136, PAXX
Complex 01321.1: NPPA, Q5VST9
Complex 01322.1: TRAP1, METTL25B, TINAG
Complex 01323.1: HLX, CEP120, HYLS1
Complex 01324.1: PEX14, ELF2, MIB2, ZNF518B, IKZF5, CHD8
Complex 01325.1: CHRNA3, GLT8D2, CHST7
Complex 01326.1: FER, ARC
Complex 01327.1: NAPSA, CTSD
Complex 01328.1: NT5C, NT5M
Complex 01329.1: RTTN, RADIL, BRF2, HCST
Complex 01330.1: ZNF701, ZBTB47
Complex 01331.1: PLXDC2, INSL5
Complex 01332.1: GALT, NFE2
Complex 01333.1: MRFAP1L1, MRFAP1
Complex 01334.1: PABPC1L, PAIP1
Complex 01335.1: PLD2, DNAJA2, DNAJA1, AHR, RADX, TANGO6, SQOR
Complex 01336.1: MAGEC3, MAGEC2
Complex 01337.1: PITPNB, PITPNA, HSDL1
Complex 01338.1: FPGT, SLAMF6
Complex 01339.1: ESPN, DNAI1
Complex 01340.1: C2CD4B, ADAMTS13
Complex 01341.1: OR2T33, OR2T12
Complex 01342.1: VMA21, VMA22, ATP6V0A4
Complex 01343.1: GXYLT2, MGAT4C, PCSK1N
Complex 01344.1: GALNT1, SV2A
Complex 01345.1: FGF19, VIP, GDNF, XPNPEP3
Complex 01346.1: ATRX, CACNA1D, CHAF1A, CHAF1B
Complex 01347.1: ZNF786, TOPORS
Complex 01348.1: GGT5, MVK, SPACA4, LEF1
Complex 01349.1: PRAMEF4, PRAMEF5
Complex 01350.1: HSP90AA1, HSP90AB1, EDRF1, UNC45B
Complex 01351.1: CYP2C8, ARMC12, ADAT2, ADAT3
Complex 01352.1: BTAF1, LPAR6, ABHD17A
Complex 01353.1: TPT1, LACC1
Complex 01354.1: CLIC6, CLIC4
Complex 01355.1: CLEC12A, RAB17, XPO5
Complex 01356.1: PLIN3, PKMYT1
Complex 01357.1: AIFM1, TXN, AK2, GFER, CHCHD4, CAMTA1
Complex 01358.1: DNASE2, ENTPD5, PLA2G15, PLBD2, FBXO44, FBXO6
Complex 01359.1: ACAT1, ACAT2, STRADB, THAP1
